Candidate Homo sapiens genes, from OCR of the figure and alias matching: STING1, IFNA1, CD274, PDCD1, RPL17

Caption: Summary for reducing anti-PD-1 resistant by STING-LNP. (1) The intravenously injected STING-LNPs accumulate in the liver and are taken up by liver macrophages, leading to the activation of the STING pathway. (2) The liver macrophages secret type I IFNs to the blood circulation. (3) The type I IFNs activate systemic NK cells such as in the spleen and the lung. A portion of NK cells express PD-1. (4) The activated NK cells produce IFN-γ in the B16-F10 tumor. (5) The exposure of type I IFNs and IFN-γ promotes the expression of PD-L1 on the cancer cells, leading to the establishment of immunosuppression via PD-1/PD-L1 axis between PD-1+ NK cells and cancer cells. (6) An anti-PD-1 treatment blocks the immunosuppression, resulting in the reactivation of NK cells and the development of cytotoxicity against cancer cells. c-di-GMP, cyclic di-GMP; IFN, interferon; NK, natural killer; PD-1, programmed cell death 1; STING-LNP, lipid nanoparticle containing a stimulator of an interferon gene.
Paper: STING agonist loaded lipid nanoparticles overcome anti-PD-1 resistance in melanoma lung metastasis via NK cell activation. Takashi Nakamura, et al. J Immunother Cancer. 2021;9(7):e002852. PMC8256839, F7
Pathway figure: STING agonist loaded lipid nanoparticles overcome anti-PD-1 resistance in melanoma lung metastasis via NK cell activation
